A KEGG ortholog group

[Pathways]
- MAPK signaling pathway (map04010)
- PI3K-Akt signaling pathway (map04151)

[Functional classification]
- KEGG Orthology (KO) > Brite Hierarchies > Protein families: signaling and cellular processes > Cytokines and neuropeptides
- Cytokines and neuropeptides > Cytokines > Growth factors (RTK binding)

Name of this ortholog: artemin
KEGG ortholog K25415
Symbol: ARTN

[Genes in model organisms]
- Homo sapiens (human): ARTN
- Mus musculus (house mouse): Artn
- Rattus norvegicus (rat): Artn
- Danio rerio (zebrafish): artn, artnb

[Cross-references]
- GO: 0030116

[References]
- Baloh RH et al. Artemin, a novel member of the GDNF ligand family, supports peripheral and central neurons and signals through the GFRalpha3-RET receptor complex. Neuron 21:1291-302 (1998) PMID:9883723
